An enzyme

## Reaction
  prenyl diphosphate + 3 (3-methylbut-3-en-1-yl diphosphate) = 3 diphosphate + nerylneryl diphosphate
  (1a) prenyl diphosphate + 3-methylbut-3-en-1-yl diphosphate = diphosphate + neryl diphosphate
  (1b) neryl diphosphate + 3-methylbut-3-en-1-yl diphosphate = diphosphate + (2Z,6Z)-farnesyl diphosphate
  (1c) (2Z,6Z)-farnesyl diphosphate + 3-methylbut-3-en-1-yl diphosphate = diphosphate + nerylneryl diphosphate

## Reactions in KEGG
  Dimethylallyl diphosphate + 3 Isopentenyl diphosphate <=> 3 Diphosphate + Nerylneryl diphosphate (R11940)
  Dimethylallyl diphosphate + Isopentenyl diphosphate <=> Diphosphate + Neryl diphosphate (R01659)
  Neryl diphosphate + Isopentenyl diphosphate <=> Diphosphate + 2-cis,6-cis-Farnesyl diphosphate (R12638)
  2-cis,6-cis-Farnesyl diphosphate + Isopentenyl diphosphate <=> Diphosphate + Nerylneryl diphosphate (R12639)

## Substrates
  prenyl diphosphate; 3-methylbut-3-en-1-yl diphosphate; neryl diphosphate; (2Z,6Z)-farnesyl diphosphate

## Products
  diphosphate; nerylneryl diphosphate; neryl diphosphate; (2Z,6Z)-farnesyl diphosphate

Name of this enzyme: nerylneryl diphosphate synthase
EC 2.5.1.142
Class: Transferases > Transferring alkyl or aryl groups, other than methyl groups > Transferring alkyl or aryl groups, other than methyl groups (only sub-subclass identified to date)
Systematic name: prenyl-diphosphate:3-methylbut-3-en-1-yl-diphosphate cistransferase (adding 3 units of 3-methylbut-3-en-1-yl)
Also called: CPT2; dimethylallyl-diphosphate:isopentenyl-diphosphate cistransferase (adding 3 isopentenyl units)

## Comment
  Isolated from the plant Solanum lycopersicum (tomato).

## Orthologs
  nerylneryl diphosphate synthase (CPT2, K22423)

## History
  EC 2.5.1.142 created 2017

## References
  Akhtar TA et al. The tomato cis-prenyltransferase gene family. Plant J 73:640-52 (2013) PMID:23134568
  Matsuba Y et al. Biosynthesis of the diterpenoid lycosantalonol via nerylneryl diphosphate in Solanum lycopersicum. PLoS One 10:e0119302 (2015) PMID:25786135
